Automatic matches of the figure's words to Homo sapiens gene names (unchecked): SMO, PTCH1, SUFU, KIF17

Caption: The Hedgehog signaling pathway mechanism. (A) In the absence of the Hh ligand, the signaling is inactive as SMO is repressed by PTCH1; (B) In the presence of Hh ligand it can bind to PTCH1, which relieves SMO from repression and allows downstream activation of the pathway through the translocation of GLI where it acts as a transcription factor to the nucleus with the mediation of SUFU and KIF17. Hh Hedgehog ligand, SMO smoothened, PTCH1 patched 1, GLI glioma-associated oncogene family zinc finger.
Paper: Hedgehog Signaling Inhibitors as Anti-Cancer Agents in Osteosarcoma. Ram Mohan Ram Kumar, et al. Cancers (Basel). 2015 Jun;7(2):784-794. PMC4491684, F1
Pathway figure: The Hedgehog signaling pathway mechanism
